Decreased, PPAR-gamma activation leads to Decreased, HSD17B10 expression
Key event relationship 260, AOP-Wiki
Upstream event: Decreased, PPAR-gamma activation
Downstream event: Decreased, HSD17B10 expression

Part of:
- Peroxisomal Fatty Acid Beta-Oxidation Inhibition Leading to Steatosis (AOP 36)